Docosahexaenoic Acids
Mus musculus, Comparative Toxicogenomics Database, MeSH D004281

Docosahexaenoic Acids results in decreased expression of mRNA:
- Bop1, Cd82, Cdk4, Cryaa, Dvl2, Fabp5, Fezf2, Fgfr3, Homer2, Hspb1, Mif, Psmb10, Rab5c, Rnase4, Sars1, Slc30a3, Tcea2, Wbp1, Yy1 (PMID 16623957)
- Il6, Mapk14, Mapk3, Mapk8, Myod1, Tnf (PMID 26219414)
- Adipoq, Cebpa, Cpt1b, Fabp4, Pparg (PMID 21569430)
- Lep (PMID 15949695)
- Ptgs2 (PMID 17056761)

Docosahexaenoic Acids results in increased expression of mRNA:
- Adcy3, Cnr2, Faah, Insr, Irs1, Napepld, Prkaa2, Slc2a1 (PMID 26219414)
- Abce1, Aldh1a7, Cd36, Cyp4a10, Elovl3, Hba-a1 (PMID 16623957)
- Aldh3a2, Cpt2, Lpin2, St3gal5 (PMID 19805517)
- Adipoq, Pparg (PMID 21164549)
- Gclm, Gsr (PMID 25545062)
- Hmox1, Sqstm1 (PMID 30769081)
- Abca1 (PMID 18356535)
- Plin2 (PMID 16489205)
- Smim20 (PMID 30524225)

Docosahexaenoic Acids affects the expression of mRNA:
- Akt1, Cnr1, Dagla, Daglb, Slc2a4 (PMID 26219414)

Docosahexaenoic Acids results in increased expression of protein:
- Cnr2, Insr, Slc2a4 (PMID 26219414)
- Nfe2l2 (PMID 25545062)

Docosahexaenoic Acids results in increased activity of protein:
- Ppara (PMID 18489776)
- Pparg (PMID 27329536)

Docosahexaenoic Acids results in increased secretion of protein:
- Adipoq (PMID 21164549)

Docosahexaenoic Acids results in decreased expression of protein:
- Alox5 (PMID 17056761)

Docosahexaenoic Acids affects the expression of protein:
- Cnr1 (PMID 26219414)

Interactions in context:
- Docosahexaenoic Acids inhibits the reaction [27-hydroxycholesterol results in increased expression of ABCA1 mRNA] (PMID 18356535)
- PPARA protein promotes the reaction [Docosahexaenoic Acids results in increased expression of ABCD3 mRNA] (PMID 18489776)
- bisphenol A diglycidyl ether inhibits the reaction [Docosahexaenoic Acids results in increased secretion of ADIPOQ protein] (PMID 21164549)
- PPARA protein promotes the reaction [Docosahexaenoic Acids results in increased expression of AKR1B8 mRNA] (PMID 18489776)
- Docosahexaenoic Acids inhibits the reaction [deoxynivalenol results in increased phosphorylation of AKT1 protein] (PMID 16424113)
- PPARA protein promotes the reaction [Docosahexaenoic Acids results in increased expression of ALDH3A2 mRNA] (PMID 19805517)
- Docosahexaenoic Acids inhibits the reaction [deoxynivalenol results in increased phosphorylation of ATF1 protein] (PMID 16424113)
- [Docosahexaenoic Acids co-treated with Curcumin] results in increased expression of BDNF mRNA (PMID 22911773)
- [Docosahexaenoic Acids co-treated with Curcumin] results in increased expression of CAMK2A mRNA (PMID 22911773)
- Docosahexaenoic Acids metabolite inhibits the reaction [Ozone results in increased expression of CCL2 mRNA] (PMID 29471542)
- Docosahexaenoic Acids promotes the reaction [Benzo(a)pyrene results in increased expression of CNR2 protein] (PMID 27329536)
- Docosahexaenoic Acids promotes the reaction [[Lipopolysaccharides co-treated with Benzo(a)pyrene] results in increased expression of CNR2 protein] (PMID 27329536)
- Docosahexaenoic Acids promotes the reaction [Lipopolysaccharides results in increased expression of CNR2 protein] (PMID 27329536)
- PPARA protein promotes the reaction [Docosahexaenoic Acids results in increased expression of CPT2 mRNA] (PMID 19805517)
- [Docosahexaenoic Acids co-treated with Curcumin] results in increased expression of CREB1 mRNA (PMID 22911773)
- Docosahexaenoic Acids inhibits the reaction [deoxynivalenol promotes the reaction [CREB1 protein modified form binds to IL6 promoter]] (PMID 16424113)
- Docosahexaenoic Acids inhibits the reaction [deoxynivalenol results in increased activity of CREB1 protein] (PMID 16424113)
- Docosahexaenoic Acids inhibits the reaction [deoxynivalenol results in increased phosphorylation of CREB1 protein] (PMID 16424113)
- CYP1A1 protein affects the susceptibility to Docosahexaenoic Acids (PMID 22995157)
- PPARA protein promotes the reaction [Docosahexaenoic Acids results in increased expression of CYP2C65 mRNA] (PMID 18489776)
- PPARA protein promotes the reaction [Docosahexaenoic Acids results in increased expression of CYP4A10 mRNA] (PMID 18489776)
- Docosahexaenoic Acids promotes the reaction [methylmercuric chloride results in increased expression of DDIT3 mRNA] (PMID 30769081)
- Eicosapentaenoic Acid inhibits the reaction [Docosahexaenoic Acids promotes the reaction [methylmercuric chloride results in increased expression of DDIT3 mRNA]] (PMID 30769081)
- Docosahexaenoic Acids promotes the reaction [methylmercuric chloride results in increased expression of DNAJB9 mRNA] (PMID 30769081)
- Eicosapentaenoic Acid inhibits the reaction [Docosahexaenoic Acids promotes the reaction [methylmercuric chloride results in increased expression of DNAJB9 mRNA]] (PMID 30769081)
- PPARA protein promotes the reaction [Docosahexaenoic Acids results in increased expression of GSTA2 mRNA] (PMID 18489776)
- PPARA protein promotes the reaction [Docosahexaenoic Acids results in increased expression of GSTM3 mRNA] (PMID 18489776)
- Docosahexaenoic Acids promotes the reaction [methylmercuric chloride results in increased expression of HMOX1 mRNA] (PMID 30769081)
- Eicosapentaenoic Acid inhibits the reaction [Docosahexaenoic Acids promotes the reaction [methylmercuric chloride results in increased expression of HMOX1 mRNA]] (PMID 30769081)
- PPARA protein promotes the reaction [Docosahexaenoic Acids results in increased expression of HS3ST1 mRNA] (PMID 18489776)
- Docosahexaenoic Acids metabolite inhibits the reaction [Ozone results in increased expression of IL1B mRNA] (PMID 29471542)
- [Docosahexaenoic Acids co-treated with Eicosapentaenoic Acid] inhibits the reaction [deoxynivalenol results in increased expression of IL6 mRNA] (PMID 15173396)
- Docosahexaenoic Acids inhibits the reaction [deoxynivalenol results in increased expression of IL6] (PMID 14690764)
- Docosahexaenoic Acids inhibits the reaction [deoxynivalenol results in increased expression of IL6 mRNA] (PMID 15570035, 16424113)
- Docosahexaenoic Acids metabolite inhibits the reaction [Ozone results in increased expression of IL6 mRNA] (PMID 29471542)
- Docosahexaenoic Acids inhibits the reaction [deoxynivalenol results in increased phosphorylation of JUN protein] (PMID 16424113)
- [LIPC gene mutant form co-treated with LIPG gene mutant form] results in decreased abundance of Docosahexaenoic Acids (PMID 24777581)
- LIPC gene mutant form results in decreased abundance of Docosahexaenoic Acids (PMID 24777581)
- LIPG gene mutant form results in decreased abundance of Docosahexaenoic Acids (PMID 24777581)
- PPARD protein promotes the reaction [Docosahexaenoic Acids results in increased expression of LPIN2 mRNA] (PMID 19805517)
- Docosahexaenoic Acids inhibits the reaction [deoxynivalenol results in increased phosphorylation of MAPK1 protein] (PMID 14690764, 15570035)
- Docosahexaenoic Acids inhibits the reaction [deoxynivalenol results in increased phosphorylation of MAPK3 protein] (PMID 14690764, 15570035)
- Docosahexaenoic Acids inhibits the reaction [deoxynivalenol results in increased phosphorylation of MAPK8 protein] (PMID 14690764, 15570035, 16424113)
- Docosahexaenoic Acids inhibits the reaction [deoxynivalenol results in increased phosphorylation of MAPK9 protein] (PMID 14690764, 15570035, 16424113)
- Docosahexaenoic Acids inhibits the reaction [Benzo(a)pyrene results in increased activity of NFKB1 protein] (PMID 27329536)
- Docosahexaenoic Acids inhibits the reaction [[Lipopolysaccharides co-treated with Benzo(a)pyrene] results in increased activity of NFKB1 protein] (PMID 27329536)
- Docosahexaenoic Acids inhibits the reaction [Lipopolysaccharides results in increased activity of NFKB1 protein] (PMID 27329536)
- NR4A1 affects the susceptibility to Docosahexaenoic Acids (PMID 15450789)
- [Glucose deficiency co-treated with Docosahexaenoic Acids] results in increased expression of PCK1 mRNA (PMID 8536680)
- Docosahexaenoic Acids inhibits the reaction [Haloperidol results in increased expression of PENK mRNA] (PMID 14603264)
- PPARA protein promotes the reaction [Docosahexaenoic Acids results in decreased expression of SLC13A2 mRNA] (PMID 18489776)
- PPARA protein promotes the reaction [Docosahexaenoic Acids results in decreased expression of SLC34A2 mRNA] (PMID 18489776)
- PPARA protein promotes the reaction [Docosahexaenoic Acids results in decreased expression of SLC5A12 mRNA] (PMID 18489776)
- PPARA protein promotes the reaction [Docosahexaenoic Acids results in decreased expression of SLC5A9 mRNA] (PMID 18489776)
- PPARA protein promotes the reaction [Docosahexaenoic Acids results in decreased expression of SLC7A8 mRNA] (PMID 18489776)
- PPARA protein promotes the reaction [Docosahexaenoic Acids results in increased expression of SLC22A5 mRNA] (PMID 18489776)
- PPARA protein promotes the reaction [Docosahexaenoic Acids results in increased expression of SLC25A20 mRNA] (PMID 18489776)
- PPARA protein promotes the reaction [Docosahexaenoic Acids results in increased expression of SLC27A4 mRNA] (PMID 18489776)
- PPARD protein promotes the reaction [Docosahexaenoic Acids results in increased expression of ST3GAL5 mRNA] (PMID 19805517)
- Docosahexaenoic Acids promotes the reaction [Benzo(a)pyrene promotes the reaction [Lipopolysaccharides results in increased activity of PPARG protein]] (PMID 27329536)
- Docosahexaenoic Acids promotes the reaction [Benzo(a)pyrene results in increased activity of PPARG protein] (PMID 27329536)
- Docosahexaenoic Acids promotes the reaction [Lipopolysaccharides results in increased activity of PPARG protein] (PMID 27329536)
- Docosahexaenoic Acids inhibits the reaction [deoxynivalenol results in increased expression of PTGS2 mRNA] (PMID 15570035)
- Docosahexaenoic Acids promotes the reaction [Benzo(a)pyrene promotes the reaction [Lipopolysaccharides results in increased expression of PTGS2 protein]] (PMID 27329536)
- Docosahexaenoic Acids promotes the reaction [Benzo(a)pyrene results in increased expression of PTGS2 protein] (PMID 27329536)
- Docosahexaenoic Acids inhibits the reaction [Benzo(a)pyrene results in increased activity of RELA protein] (PMID 27329536)
- Docosahexaenoic Acids inhibits the reaction [deoxynivalenol results in increased phosphorylation of RELA protein] (PMID 16424113)
- Docosahexaenoic Acids inhibits the reaction [[Lipopolysaccharides co-treated with Benzo(a)pyrene] results in increased activity of RELA protein] (PMID 27329536)
- Docosahexaenoic Acids inhibits the reaction [Lipopolysaccharides results in increased activity of RELA protein] (PMID 27329536)
- Docosahexaenoic Acids binds to and results in increased activity of RXRA protein (PMID 12844485)
- SMAD3 protein results in decreased abundance of Docosahexaenoic Acids (PMID 23034213)
- [Docosahexaenoic Acids co-treated with methylmercuric chloride] results in increased expression of SQSTM1 mRNA (PMID 30769081)
- Eicosapentaenoic Acid inhibits the reaction [[Docosahexaenoic Acids co-treated with methylmercuric chloride] results in increased expression of SQSTM1 mRNA] (PMID 30769081)
- [Docosahexaenoic Acids co-treated with Curcumin] results in increased expression of STX3 mRNA (PMID 22911773)
- [TP53 protein mutant form results in increased susceptibility to Niclosamide] which results in increased abundance of Docosahexaenoic Acids (PMID 30258081)

Effects on cell and tissue processes:
- [Docosahexaenoic Acids co-treated with methylmercuric chloride] results in increased cell death, in Embryo, Mammalian, Fibroblasts, Cell Line, Transformed (PMID 30769081)
- Eicosapentaenoic Acid inhibits the reaction [[Docosahexaenoic Acids co-treated with methylmercuric chloride] results in increased cell death], in Embryo, Mammalian, Fibroblasts, Cell Line, Transformed (PMID 30769081)
- Buthionine Sulfoximine inhibits the reaction [Docosahexaenoic Acids inhibits the reaction [Paraquat results in decreased cell population proliferation]], in Substantia Nigra, Cell Line (PMID 25545062)
- Carmustine inhibits the reaction [Docosahexaenoic Acids inhibits the reaction [Paraquat results in decreased cell population proliferation]], in Substantia Nigra, Cell Line (PMID 25545062)
- Docosahexaenoic Acids inhibits the reaction [Paraquat results in decreased cell population proliferation], in Substantia Nigra, Cell Line (PMID 25545062)
- Docosahexaenoic Acids results in increased dehydroepiandrosterone secretion, in Plasma (PMID 26219414)
- Docosahexaenoic Acids affects endocannabinoid signaling pathway, in Plasma (PMID 26219414)
- [Docosahexaenoic Acids affects endocannabinoid signaling pathway] which results in decreased abundance of homo-gamma-linolenylethanolamide, in Plasma (PMID 26219414)
- [Docosahexaenoic Acids affects endocannabinoid signaling pathway] which results in decreased abundance of N-oleoylethanolamine, in Plasma (PMID 26219414)
- [Docosahexaenoic Acids affects endocannabinoid signaling pathway] which results in decreased abundance of oleoylethanolamide, in Plasma (PMID 26219414)
- [Docosahexaenoic Acids affects endocannabinoid signaling pathway] which results in decreased abundance of stearoylethanolamide, in Plasma (PMID 26219414)
- Docosahexaenoic Acids results in decreased fat pad development, in Epididymis (PMID 26219414)
- Docosahexaenoic Acids affects fatty acid biosynthetic process, in Macrophages, Cell Line (PMID 27329536)
- [Ozone affects fatty acid biosynthetic process] which results in increased abundance of Docosahexaenoic Acids, in Lung (PMID 34175951)
- [Benzene affects fatty acid metabolic process] which results in decreased abundance of Docosahexaenoic Acids, in Serum (PMID 38866309)
- [bisphenol A affects fatty acid metabolic process] which results in decreased abundance of Docosahexaenoic Acids, in Placenta (PMID 32071231)
- [bisphenol S affects fatty acid metabolic process] which results in decreased abundance of Docosahexaenoic Acids, in Placenta (PMID 32071231)
- [[Dietary Sucrose co-treated with Dietary Fats] affects fatty acid metabolic process] which results in decreased abundance of Docosahexaenoic Acids, in Liver (PMID 39084266)
- [Doxorubicin affects fatty acid metabolic process] which affects the abundance of Docosahexaenoic Acids, in Serum (PMID 36587877)
- fuzi drug herbal affects the reaction [[Doxorubicin affects fatty acid metabolic process] which affects the abundance of Docosahexaenoic Acids], in Serum (PMID 36587877)
- [Huang Qi co-treated with fuzi drug herbal] affects the reaction [[Doxorubicin affects fatty acid metabolic process] which affects the abundance of Docosahexaenoic Acids], in Serum (PMID 36587877)
- IGF2BP1 protein inhibits the reaction [[Benzene affects fatty acid metabolic process] which results in decreased abundance of Docosahexaenoic Acids], in Serum (PMID 38866309)
- [Pregnenolone Carbonitrile affects fatty acid metabolic process] which results in increased abundance of Docosahexaenoic Acids, in Liver (PMID 38971454)
- Docosahexaenoic Acids inhibits the reaction [Paraquat results in increased hydrogen peroxide biosynthetic process], in Substantia Nigra, Cell Line (PMID 25545062)
- Docosahexaenoic Acids affects icosanoid metabolic process, in Leg, Muscle, Skeletal (PMID 26219414)
- Docosahexaenoic Acids affects icosanoid metabolic process, in Epididymis, Adipose Tissue (PMID 26219414)
- Docosahexaenoic Acids affects icosanoid metabolic process, in Liver (PMID 26219414)
- Docosahexaenoic Acids affects icosanoid metabolic process, in Plasma (PMID 26219414)
- [Docosahexaenoic Acids affects icosanoid metabolic process] which results in decreased abundance of Arachidonic Acid, in Leg, Muscle, Skeletal (PMID 26219414)
- [Docosahexaenoic Acids affects icosanoid metabolic process] which results in decreased abundance of Arachidonic Acid, in Epididymis, Adipose Tissue (PMID 26219414)
- [Docosahexaenoic Acids affects icosanoid metabolic process] which results in decreased abundance of Arachidonic Acid, in Liver (PMID 26219414)
- [Docosahexaenoic Acids affects icosanoid metabolic process] which results in decreased abundance of Arachidonic Acid, in Plasma (PMID 26219414)
- [[Docosahexaenoic Acids affects icosanoid metabolic process] which results in decreased abundance of Arachidonic Acid] which results in decreased chemical synthesis of 1-arachidonyl monoglyceride, in Plasma (PMID 26219414)
- [[Docosahexaenoic Acids affects icosanoid metabolic process] which results in decreased abundance of Arachidonic Acid] which results in decreased chemical synthesis of anandamide, in Plasma (PMID 26219414)
- [[Docosahexaenoic Acids affects icosanoid metabolic process] which results in decreased abundance of Arachidonic Acid] which results in decreased chemical synthesis of glyceryl 2-arachidonate, in Plasma (PMID 26219414)
- Docosahexaenoic Acids promotes the reaction [methylmercuric chloride results in increased lipid catabolic process], in Embryo, Mammalian, Fibroblasts, Cell Line, Transformed (PMID 30769081)
- [Cadmium affects lipid metabolic process] which results in decreased abundance of Docosahexaenoic Acids, in Liver (PMID 39842396)
- [Cadmium affects lipid metabolic process] which results in decreased abundance of Docosahexaenoic Acids, in Kidney (PMID 39842396)
- [[Cadmium co-treated with imidacloprid] affects lipid metabolic process] which results in decreased abundance of Docosahexaenoic Acids, in Liver (PMID 39842396)
- [imidacloprid affects lipid metabolic process] which results in decreased abundance of Docosahexaenoic Acids, in Liver (PMID 39842396)
- [imidacloprid affects lipid metabolic process] which results in decreased abundance of Docosahexaenoic Acids, in Kidney (PMID 39842396)
- [[imidacloprid co-treated with Cadmium] affects lipid metabolic process] which results in decreased abundance of Docosahexaenoic Acids, in Kidney (PMID 39842396)
- [[Cadmium Chloride results in increased abundance of Cadmium] which affects mitochondrial membrane] which results in increased abundance of Docosahexaenoic Acids, in Insulin-Secreting Cells, Cells, Cultured, Mitochondrial Membranes (PMID 33038468)
- [[lead nitrate results in increased abundance of Lead] which affects mitochondrial membrane] which results in increased abundance of Docosahexaenoic Acids, in Insulin-Secreting Cells, Cells, Cultured, Mitochondrial Membranes (PMID 33038468)
- [[Mercuric Chloride results in increased abundance of Mercury] which affects mitochondrial membrane] which results in increased abundance of Docosahexaenoic Acids, in Insulin-Secreting Cells, Cells, Cultured, Mitochondrial Membranes (PMID 33038468)
- Docosahexaenoic Acids affects oxylipin metabolic process, in Plasma (PMID 26219414)
- [Docosahexaenoic Acids affects oxylipin metabolic process] which results in decreased abundance of 11,12-dihydroxyeicosatrienoic acid, in Plasma (PMID 26219414)
- [Docosahexaenoic Acids affects oxylipin metabolic process] which results in decreased abundance of 14,15-dihydroxyeicosatrienoic acid, in Plasma (PMID 26219414)
- [Ozone results in decreased abundance of Docosahexaenoic Acids metabolite] which results in increased positive regulation of inflammatory response, in Lung (PMID 29471542)
- [aristolochic acid I affects regulation of primary metabolic process] which affects the abundance of Docosahexaenoic Acids, in Testis (PMID 31009690)
- [diosbulbin B results in increased response to chemical] which affects the abundance of Docosahexaenoic Acids, in Plasma (PMID 32148032)
- [diosbulbin B results in increased response to chemical] which results in decreased abundance of Docosahexaenoic Acids, in Liver (PMID 32148032)
- Docosahexaenoic Acids affects unsaturated fatty acid biosynthetic process, in Leg, Muscle, Skeletal (PMID 26219414)
- Docosahexaenoic Acids affects unsaturated fatty acid biosynthetic process, in Epididymis, Adipose Tissue (PMID 26219414)
- Docosahexaenoic Acids affects unsaturated fatty acid biosynthetic process, in Liver (PMID 26219414)
- [Docosahexaenoic Acids affects unsaturated fatty acid biosynthetic process] which results in increased abundance of Fatty Acids, Omega-3, in Leg, Muscle, Skeletal (PMID 26219414)
- [Docosahexaenoic Acids affects unsaturated fatty acid biosynthetic process] which results in increased abundance of Fatty Acids, Omega-3, in Epididymis, Adipose Tissue (PMID 26219414)
- [Docosahexaenoic Acids affects unsaturated fatty acid biosynthetic process] which results in increased abundance of Fatty Acids, Omega-3, in Liver (PMID 26219414)
- 14-hydroxydocosahexaenoic acid inhibits the reaction [[[[Dietary Fats co-treated with Cholesterol, Dietary] results in increased susceptibility to Silver Compounds] which results in increased unsaturated fatty acid metabolic process] which results in decreased abundance of Docosahexaenoic Acids], in Lung (PMID 34601004)
- 14-hydroxydocosahexaenoic acid inhibits the reaction [[[Silver Compounds results in increased susceptibility to [Dietary Fats co-treated with Cholesterol, Dietary]] which results in increased unsaturated fatty acid metabolic process] which results in increased abundance of Docosahexaenoic Acids], in Lung (PMID 34601004)
- 17-hydroxy-4,7,10,13,15,19-docosahexaenoic acid inhibits the reaction [[[[Dietary Fats co-treated with Cholesterol, Dietary] results in increased susceptibility to Silver Compounds] which results in increased unsaturated fatty acid metabolic process] which results in decreased abundance of Docosahexaenoic Acids], in Lung (PMID 34601004)
- 17-hydroxy-4,7,10,13,15,19-docosahexaenoic acid inhibits the reaction [[[Silver Compounds results in increased susceptibility to [Dietary Fats co-treated with Cholesterol, Dietary]] which results in increased unsaturated fatty acid metabolic process] which results in decreased abundance of Docosahexaenoic Acids], in Lung (PMID 34601004)
- [[17-hydroxy-4,7,10,13,15,19-docosahexaenoic acid results in increased susceptibility to Silver Compounds] which results in increased unsaturated fatty acid metabolic process] which results in decreased abundance of Docosahexaenoic Acids, in Lung (PMID 34601004)
- [[18(R)-hydroxyeicosapentaenoic acid results in increased susceptibility to Silver Compounds] which results in increased unsaturated fatty acid metabolic process] which results in decreased abundance of Docosahexaenoic Acids, in Lung (PMID 34601004)
- [Dietary Fats co-treated with Cholesterol, Dietary] inhibits the reaction [[[17-hydroxy-4,7,10,13,15,19-docosahexaenoic acid results in increased susceptibility to Silver Compounds] which results in increased unsaturated fatty acid metabolic process] which results in decreased abundance of Docosahexaenoic Acids], in Lung (PMID 34601004)
- [[[Dietary Fats co-treated with Cholesterol, Dietary] results in increased susceptibility to Silver Compounds] which results in increased unsaturated fatty acid metabolic process] which results in decreased abundance of Docosahexaenoic Acids, in Lung (PMID 34601004)
- [[Silver Compounds results in increased susceptibility to 18(R)-hydroxyeicosapentaenoic acid] which results in increased unsaturated fatty acid metabolic process] which results in decreased abundance of Docosahexaenoic Acids, in Lung (PMID 34601004)
- [[Silver Compounds results in increased susceptibility to [Dietary Fats co-treated with Cholesterol, Dietary]] which results in increased unsaturated fatty acid metabolic process] which results in decreased abundance of Docosahexaenoic Acids, in Lung (PMID 34601004)
